Curated chemical-gene interactions, Comparative Toxicogenomics Database
Organism: Mus musculus

The compound results in decreased activity of protein:
- Cpt1a (PMID 24881592)

Interactions in context:
- SLC22A5 protein affects the susceptibility to the compound (PMID 24881592)

Effects on cell and tissue processes:
- the compound results in decreased embryonic morphogenesis, in Embryoid Bodies, Cells, Cultured (PMID 26385866)
- the compound results in increased negative regulation of cell population proliferation, in Embryoid Bodies, Cells, Cultured (PMID 26385866)

Compound: Dronedarone (MeSH D000077764)
